Possible Homo sapiens genes, matched automatically to the figure's text: HSP90AB1, HSP90B1, TRAP1, GDA

Caption: Models for Hsp90's interaction with the PKA pathway. (A) Hsp90 could interact with a positive regulator of the cAMP-PKA pathway and maintain it in an inactive, but active competent state. This could involve Hsp90 interacting the positive catalytic subunits of PKA, Tpk1 or Tpk2. (B) Hsp90 could stabilize a negative regulator of the cAMP-PKA pathway, such that inhibiting Hsp90 would destabilize the negative regulator. This could involve Hsp90 interacting the negative regulatory subunit of PKA, Bcy1. (C) Hsp90 might interact indirectly with the cAMP-PKA pathway. This could occur via a positive regulator such as Tpk1 or Tpk2, or by a negative regulator. More complex models are possible, where Hsp90 could regulate cAMP-PKA signaling via multiple client proteins.
Paper: Coupling temperature sensing and development. Rebecca S Shapiro, et al. Virulence. 2010 Jan-Feb;1(1):45-48. PMC3080193, F2
Pathway figure: Models for Hsp90's interaction with the PKA pathway
